PPP4C-PPP4R2-PPP4R3A complex
Homo sapiens, CORUM

Functions: protein dephosphorylation; phosphatase activity
Cell line: HeLa cells
Purification: coimmunoprecipitation
Reference: PMID 18614045

Subunits (3):
- PPP4R3A (protein phosphatase 4 regulatory subunit 3A): Serine/threonine-protein phosphatase 4 regulatory subunit 3A
- PPP4C (protein phosphatase 4 catalytic subunit): Serine/threonine-protein phosphatase 4 catalytic subunit
- PPP4R2 (protein phosphatase 4 regulatory subunit 2): Serine/threonine-protein phosphatase 4 regulatory subunit 2
